# Fatty Acid Binding Protein (FABP)
Organism: Homo sapiens
Source: TCDB, family

Members (3):
FABP5, Q05CP7, RBP2